A KEGG ortholog group

Diseases
  Congenital nongoitrous hypothyroidism (CHNG) (H00250)
  Atrial septal defect (H00546)
  Tetralogy of Fallot (H00549)
  Double-outlet right ventricle (H00918)
  Hypoplastic left heart syndrome (H01272)
  Ventricular septal defect (H01926)

Functional classification
  KEGG Orthology (KO) > Brite Hierarchies > Protein families: genetic information processing > Transcription factors
  Transcription factors > Eukaryotic type > Helix-turn-helix > Homeo domain ANTP: NKL

Name of this ortholog: homeobox protein Nkx-2.5
KEGG ortholog K09345
Symbol: NKX2-5

Genes in model organisms
  Homo sapiens (human): NKX2-5
  Mus musculus (house mouse): Nkx2-5
  Rattus norvegicus (rat): Nkx2-5
  Danio rerio (zebrafish): nkx2-5

References
  Koss M et al. Congenital asplenia in mice and humans with mutations in a Pbx/Nkx2-5/p15 module. Dev Cell 22:913-26 (2012) doi:10.1016/j.devcel.2012.02.009
